7-cyano-7-deazaguanine biosynthesis in Bacillus cereus (strain Q1)

Class: Purine metabolism

Member: 7-cyano-7-deazaguanine synthase, gene queC (BCQ_1413), UniProt B9IUT0, EC 6.3.4.20
  7-carboxy-7-carbaguanine + NH4(+) + 2 ATP => 7-cyano-7-carbaguanine + 2 AMP + 2 diphosphate + 2 H(+) [RHEA:27982]
  7-carboxy-7-carbaguanine + ATP + H(+) => 7-carboxyadenylyl-7-carbaguanine + diphosphate [RHEA:85175]
  7-carboxyadenylyl-7-carbaguanine + NH4(+) => 7-amido-7-carbaguanine + AMP + 2 H(+) [RHEA:85179]
  7-amido-7-carbaguanine + ATP => 7-iminomethyladenylyl-7-carbaguanine + diphosphate [RHEA:85183]
  7-iminomethyladenylyl-7-carbaguanine => 7-cyano-7-carbaguanine + AMP + H(+) [RHEA:85187]
  Cofactors: Zn(2+)
  Evidence for the pathway: by sequence model
